Category: A
Organism: Homo sapiens
Source: CancerGeneCensus, mutation type

Members (17):
- AKT2, AKT3, CCNE1, FADD, FLT4, GOLPH3, JUN, MDM2, MDM4, MITF, MYCL, NKX2-1, REL, RICTOR, ROCK1, SOX2, SUB1